Hspa12b mouse PMID:26428851
Organism: Mus musculus
Type: Gene Ontology causal activity model

Steps, upstream to downstream:
1. activity of Hspa12b [PMID 26428851]
   is causally upstream of or within step 2 (response to wounding) [PMID 26428851]
2. response to wounding
   happens during: response to lipopolysaccharide [PMID 26428851]
   occurs in: lung [PMID 26428851]
3. activity of Hspa12b [PMID 26428851]
   is causally upstream of or within step 4 (ERK1 and ERK2 cascade) [PMID 26428851]
4. ERK1 and ERK2 cascade
   happens during: response to lipopolysaccharide [PMID 26428851]
5. activity of Hspa12b [PMID 26428851]
   is causally upstream of or within step 6 (gene expression) [PMID 26428851]
6. gene expression
   happens during: response to lipopolysaccharide [PMID 26428851]
   input: Icam1 [PMID 26428851]; Ptgs2 [PMID 26428851]
7. activity of Hspa12b [PMID 26428851]
   is causally upstream of or within step 8 (vascular endothelial growth factor signaling pathway) [PMID 26428851]
8. vascular endothelial growth factor signaling pathway
   occurs in: lung [PMID 26428851]

Gene products: Hspa12b, Icam1, Ptgs2